microRNA: hsa-miR-25-5p
Species: Homo sapiens
Database: miRTarBase
Content: experimentally tested microRNA to target interactions; genes are those of the organism named

Repressed targets with strong evidence (3):
- CCNE1 (cyclin E1): qRT-PCR, Western blot; PMID 27120728
- MYC (MYC proto-oncogene, bHLH transcription factor): qRT-PCR, Western blot; PMID 27120728
- PRKCZ (protein kinase C zeta): qRT-PCR, Western blot; PMID 27911275

Weak evidence from CLASH, PMID 23622248 (2):
KIF22, RPS2

Weak evidence from HITS-CLIP, PMID 19536157 (1):
RILPL1

Weak evidence from HITS-CLIP, PMID 22927820 (1):
SPRED1

Weak evidence from HITS-CLIP, PMID 23313552 (15):
CCDC38 FNIP1 GNS IRAK1BP1 LRIG2 MAPKAPK5 MED16 MOCS3 OSMR PRR13 RAB33B RNF115 TRUB2 ZNF264 ZNF548

Weak evidence from HITS-CLIP, PMID 23706177 (2):
JAM2, LRTOMT

Weak evidence from HITS-CLIP, PMID 23824327 (7):
- FNBP1 (formin binding protein 1)
- SIGLEC9 (sialic acid binding Ig like lectin 9)
- CKAP4 (cytoskeleton associated protein 4)
- NMUR1 (neuromedin U receptor 1)
- ZNF566 (zinc finger protein 566)
- METTL14 (methyltransferase 14, N6-adenosine-methyltransferase non-catalytic subunit)
- TPM3 (tropomyosin 3)

Weak evidence from HITS-CLIP, PMID 24906430 (1):
- TBC1D24 (TBC1 domain family member 24)

Weak evidence from HITS-CLIP, PMID 27418678 (6):
DSEL RNF149 SEPTIN14 TRAPPC2 TRIM72 TVP23C

Weak evidence from PAR-CLIP, PMID 20371350 (12):
CCR4, SUSD1, RAB40C, PTPRF, LY6H, MICAL2, CACNA1B, FAM228A, LRRC3C, EMILIN2, RPS28, RPP25

Weak evidence from PAR-CLIP, PMID 21572407 (5):
BLOC1S4, DUSP28, ENTPD5, MCF2L2, SYAP1

Weak evidence from PAR-CLIP, PMID 23446348 (5):
- PRPS1L1 (phosphoribosyl pyrophosphate synthetase 1 like 1)
- TIAL1 (TIA1 cytotoxic granule associated RNA binding protein like 1)
- SMC5 (structural maintenance of chromosomes 5)
- FAAH (fatty acid amide hydrolase)
- FN3KRP (fructosamine 3 kinase related protein)

Weak evidence from PAR-CLIP, PMID 23592263 (50):
- ENG (endoglin)
- HASPIN (histone H3 associated protein kinase)
- TTLL1 (TTL family tubulin polyglutamylase complex subunit L1)
- GM2A (ganglioside GM2 activator)
- HSP90B1 (heat shock protein 90 beta family member 1)
- NCOR2 (nuclear receptor corepressor 2)
- MRI1 (methylthioribose-1-phosphate isomerase 1)
- C3orf36 (chromosome 3 putative open reading frame 36)
- RFTN2 (raftlin family member 2)
- SSBP2 (single stranded DNA binding protein 2)
- TANGO2 (transport and golgi organization 2 homolog)
- MIDN (midnolin)
- SKI (SKI proto-oncogene)
- ELAVL3 (ELAV like RNA binding protein 3)
- NMNAT1 (nicotinamide nucleotide adenylyltransferase 1)
- ARHGAP1 (Rho GTPase activating protein 1)
- PLLP (plasmolipin)
- CCNF (cyclin F)
- CCDC125 (coiled-coil domain containing 125)
- HRNR (hornerin)
- FADS1 (fatty acid desaturase 1)
- DNLZ (DNL-type zinc finger)
- NRARP (NOTCH regulated ankyrin repeat protein)
- ZNF490 (zinc finger protein 490)
- ZBTB8B (zinc finger and BTB domain containing 8B)
- BKGD (beta-keto-L-gulonate decarboxylase)
- NF2 (NF2, moesin-ezrin-radixin like (MERLIN) tumor suppressor)
- RNF20 (ring finger protein 20)
- ATP5MJ (ATP synthase membrane subunit j)
- MEN1 (menin 1)
- FXYD1 (FXYD domain containing ion transport regulator 1)
- RBBP8 (RB binding protein 8, endonuclease)
- ZMYM1 (zinc finger MYM-type containing 1)
- REXO1 (RNA exonuclease 1 homolog)
- BANP (BTG3 associated nuclear protein)
- CHST12 (carbohydrate sulfotransferase 12)
- PHYHIP (phytanoyl-CoA 2-hydroxylase interacting protein)
- MDM4 (MDM4 regulator of p53)
- SNAP23 (synaptosome associated protein 23)
- LIX1L (limb and CNS expressed 1 like)
- ZC3HAV1L (ZC3HAV1 like)
- NCKAP1 (NCK associated protein 1)
- NFIC (nuclear factor I C)
- ZNF788P (zinc finger family member 788, pseudogene)
- CNBP (CCHC-type zinc finger nucleic acid binding protein)
- LIMS2 (LIM zinc finger domain containing 2)
- VPS35 (VPS35 retromer complex component)
- KBTBD12 (kelch repeat and BTB domain containing 12)
- ZNF33A (zinc finger protein 33A)
- RAB11B (RAB11B, member RAS oncogene family)

Weak evidence from PAR-CLIP, PMID 24398324 (1):
TLN2

Weak evidence from PAR-CLIP, PMID 26701625 (27):
- C11orf98 (chromosome 11 open reading frame 98)
- CD180 (CD180 molecule)
- CLU (clusterin)
- DR1 (down-regulator of transcription 1)
- FBXL16 (F-box and leucine rich repeat protein 16)
- H2AC11 (H2A clustered histone 11)
- HOOK3 (hook microtubule tethering protein 3)
- IRGQ (immunity related GTPase Q)
- MALL (mal, T cell differentiation protein like)
- MCU (mitochondrial calcium uniporter)
- MTPAP (mitochondrial poly(A) polymerase)
- NACC1 (nucleus accumbens associated 1)
- NFIX (nuclear factor I X)
- ORAI2 (ORAI calcium release-activated calcium modulator 2)
- PHF7 (PHD finger protein 7)
- PIGO (phosphatidylinositol glycan anchor biosynthesis class O)
- PIK3CD (phosphatidylinositol-4,5-bisphosphate 3-kinase catalytic subunit delta)
- PRPS1 (phosphoribosyl pyrophosphate synthetase 1)
- SLX4 (SLX4 structure-specific endonuclease subunit)
- SPRY4 (sprouty RTK signaling antagonist 4)
- SRSF1 (serine and arginine rich splicing factor 1)
- TNFRSF10A (TNF receptor superfamily member 10a)
- TRMT9B (tRNA methyltransferase 9B (putative))
- TYRO3 (TYRO3 protein tyrosine kinase)
- UQCC3 (ubiquinol-cytochrome c reductase complex assembly factor 3)
- VPS18 (VPS18 core subunit of CORVET and HOPS complexes)
- ZNF584 (zinc finger protein 584)

Weak evidence from PAR-CLIP, PMID 27292025 (72):
ABCB7, PLEKHG3, DNTTIP2, GCNT3, DMKN, IHO1, GJC1, TRMT2B, LIPG, RPH3AL, F2, ADSL, ARGFX, FECH, HELZ, PTGR2, C3, TNNI1, CDC42EP4, USP1, RANBP6, RESF1, RBMS2, GNPTAB, IREB2,
VPS53, ZNF560, NT5DC3, PDZD8, ZNF35, ZDHHC24, PPP1R3G, KNL1, TSPAN14, INAFM1, ASPA, STAT2, BPNT1, S100A16, CDR1, LILRA5, MED29, RNF125, PLAA, HOMEZ, PEAK3, FBXL18, CBY3, MRPS21, VENTX,
ITGAX, SPATS2L, LPIN3, FOXK1, BACE2, SCO1, RBM4B, MAST3, DENND2C, ANKDD1A, RBM28, ZNF141, ZNF280C, TMEM44, MRPS23, GPALPP1, TGS1, FBXW2, TBC1D15, FAM241A, SCD5, SLC10A6
